A biochemical reaction

[Equation]
Dimethylallyl diphosphate + 3,6,9-Trihydroxypterocarpan <=> Diphosphate + Glyceocarpin

[Compounds]
- Diphosphate (C00013, H4P2O7)
- Dimethylallyl diphosphate (C00235, C5H12O7P2)
- 3,6,9-Trihydroxypterocarpan (C01263, C15H12O5)
- Glyceocarpin (C15509, C20H20O5)

[Substrate-product pairs]
- 3,6,9-Trihydroxypterocarpan / Glyceocarpin (RC00209)

[Pathways]
- Isoflavonoid biosynthesis (map00943)

Name of this reaction: dimethylallyl-diphosphate:(6aS,11aS)-3,6a,9-trihydroxypterocarpan dimethylallyltransferase
KEGG reaction R07271

[Enzymes]
- trihydroxypterocarpan dimethylallyltransferase (EC 2.5.1.36)

[Cross-references]
- RHEA: 19348
